HIST2H2BE: innate immunity interactions
Curated in InnateDB. Organism: Homo sapiens.

- BRD7 interacts with HIST2H2BE (physical association). pull down, PMID 12489984